PFN1: pathway-derived functional interactions
Reactome functional interaction network. Organism: Homo sapiens.

- PFN1 is acted on by [expression control] BRCA1, NFKB1, POU2F2.
- PFN1 is functionally linked, without direction, to [same complex, shared input] DAAM1, DIAPH1, DVL2.
- PFN1 is functionally linked, without direction, to [same reaction] RHOA.